proline dehydrogenase

Organism: Arabidopsis thaliana

Subunits
Proline dehydrogenase 1, mitochondrial (POX1, UniProt P92983), EC 1.5.5.2. Converts proline to delta-1-pyrroline-5-carboxylate.
Proline dehydrogenase 2, mitochondrial (POX1, UniProt Q6NKX1), EC 1.5.5.2. Converts proline to delta-1-pyrroline-5-carboxylate.

Reactions catalysed
L-Proline + Quinone => 1-Pyrroline-5-carboxylic acid + Hydrogen Ion + Hydroquinone